Organism: Escherichia coli K-12 MG1655
Source: EcoCyc 27.1

Steps:
1. L-arabinofuranose <=> L-arabinopyranose (spontaneous)
2. β-L-arabinopyranose <=> L-ribulose (EC 5.3.1.4)
   enzyme: L-arabinose isomerase, encoded by araA (b0062); cofactors: Mn2+; inhibited by L-arabitol (competitive), ribitol (competitive); evidence: experimental, PMID 8869631, 17619876. Note: This enzyme was first purified from E. coli B/r [PMID 4878429, 4896751, 4936722].
3. L-ribulose + ATP => H+ + L-ribulose 5-phosphate + ADP (EC 2.7.1.16)
   enzyme: ribulokinase, encoded by araB (b0063); Km D-ribulose 390 µM, L-xylulose 3390 µM, D-xylulose 15600 µM, ATP 76 µM, L-ribulose 111 µM, L-ribulose 140 µM, ATP 20 µM; kcat D-ribulose 74 /s, L-xylulose 70 /s, D-xylulose 33 /s, L-ribulose 80 /s; evidence: experimental, PMID 11747300. Note: Studies of the enzymatic activity of ribulokinase have been performed with the enzyme from E. coli B/r [PMID 5336963, 4910050, 11747300].
4. L-ribulose 5-phosphate <=> D-xylulose 5-phosphate (EC 5.1.3.4)
   enzyme: L-ribulose-5-phosphate 4-epimerase, encoded by ulaF (b4198); evidence: experimental, PMID 11741871
   enzyme: L-ribulose-5-phosphate 4-epimerase, encoded by araD (b0061); cofactors: Zn2+; Km L-ribulose 5-phosphate 47 µM, L-ribulose 5-phosphate 47.1 µM, L-ribulose 5-phosphate 87 µM; kcat L-ribulose 5-phosphate 17.3 /s, L-ribulose 5-phosphate 19.4 /s, L-ribulose 5-phosphate 20.4 /s; evidence: experimental, PMID 9548961, 10769138, 10769139, 11732896. Note: The enzyme was first purified from E. coli B/r [PMID 4879898].  The equilibrium constant is 1.2, in favor of the D-xylulose-5-phosphate epimer [PMID 9548961].  The data from [PMID 10769139] and [PMID 11732896] are for E. coli B/r.
   enzyme: L-ribulose-5-phosphate 4-epimerase, encoded by sgbE (b3583); evidence: experimental, PMID 10913097, 11741871

Genes (5): araA, araB, ulaF, araD, sgbE

This is the pathway L-arabinose degradation I

Identifier: ARABCAT-PWY
Synonyms: L-arabinose catabolism
Pathway class: L-arabinose Degradation
Linked pathways: L-arabinose -> arabinose ABC transporter -> arabinose:H+ symporter; D-xylulose 5-phosphate -> pentose phosphate pathway (non-oxidative branch) I
Evidence: experimental
References: PMID 24586851

Summary:
Because L-arabinose enters E. coli either by a low-affinity proton-driven transporter (AraE) or a high-affinity ATP-driven system (AraFGH), its first intracellular form is unphosphorylated. Then an isomerase and a kinase convert it to L-ribulose-5-phosphate. An epimerase converts L-ribulose-5-phosphate to D-xylulose-5-phosphate, an intermediate of the pentose phosphate pathway, which thereby flows through the pathways of central metabolism to satisfy the cell's need for precursor metabolites, reducing power, and metabolic energy.

Review: Mayer, C. and W. Boos, Hexose/Pentose and Hexitol/Pentitol Metabolism. EcoSal Module 3.4.1
